ArsR regulon
Macrococcus caseolyticus JCSC5402, RegPrecise 3

Biological process: Arsenic resistance
Effector: Arsenate; Arsenite
Regulator family: ArsR
Regulator locus tag: MCCL_1484
Regulog: ArsR - Staphylococcaceae
Regulator type: Transcription factor
Regulation mode: repressor
Size: 3 genes in 1 operons
Method: comparative genomics reconstruction; positions are relative to the first gene's start codon

Regulated operons:
Operon arsR-arsB-arsC
  Sites: TATATAGACACTTATCTATATA at -62 (score 5.6); TATATAGATGTTAATCTATGTA at -46 (score 6.8)
  arsR (MCCL_1484): arsenical resistance operon repressor
  arsB (MCCL_1485): arsenic efflux pump protein
  arsC (MCCL_1486): arsenate reductase
